A lipid-related gene of Mus musculus (LIPID MAPS Proteome Database).

Similarity: Contains 1 cytochrome b5 heme-binding domain.
GO function: heme binding (IEA); iron ion binding (IEA); oxidoreductase activity, acting on paired donors, with oxidation of a pair of donors resulting in the reduction of molecular oxygen to two molecules of water (IEA)
GO process: fatty acid biosynthetic process (IEA)
Domains: Cytochrome b5-like heme/steroid binding domain; Fatty acid desaturase, type 1; Fatty acid/sphingolipid desaturase

Together, these records describe Fads3, fatty acid desaturase 3 (Mus musculus).